TTLL1: pathway-derived functional interactions
Reactome functional interaction network. Organism: Homo sapiens.

- TTLL1 is functionally linked, without direction, to [same complex] LRRC49, NICN1, TPGS1, TPGS2.